Curated chemical-gene interactions, Comparative Toxicogenomics Database
Organism: Cavia porcellus

The compound results in increased secretion of protein:
- GUSB (PMID 712644)

Interactions in context:
- Abbott 29590 inhibits the reaction [the compound results in increased secretion of GUSB protein] (PMID 712644)
- benoxaprofen inhibits the reaction [the compound results in increased secretion of GUSB protein] (PMID 712644)
- diftalone inhibits the reaction [the compound results in increased secretion of GUSB protein] (PMID 712644)
- Ketoprofen inhibits the reaction [the compound results in increased secretion of GUSB protein] (PMID 712644)
- Suprofen inhibits the reaction [the compound results in increased secretion of GUSB protein] (PMID 712644)

Effects on cell and tissue processes:
- Heparin analog inhibits the reaction [the compound results in increased complement activation], in Serum (PMID 8014028)
- Heparin inhibits the reaction [the compound results in increased complement activation], in Serum (PMID 8014028)
- the compound results in increased complement activation, in Serum (PMID 8014028)

Compound: Zymosan (MeSH D015054)
